Causal activity model. Organism: Rattus norvegicus.

1. protein binding, enabled by Cadps [physical interaction: PMID 30893606]
   input: Unc13a [PMID 30893606]
   part of: neuronal dense core vesicle exocytosis [PMID 30893606]
   directly negatively regulates (-) step 2 (Unc13a protein-containing complex binding) [physical interaction: PMID 30893606]
2. protein-containing complex binding, enabled by Unc13a [direct assay: PMID 30893606]
   input: Stx1a [PMID 30893606]
   part of: positive regulation of SNARE complex assembly [PMID 30893606]
   provides input for step 3 (Snap25 protein-containing complex binding) [direct assay: PMID 30893606]
3. protein-containing complex binding, enabled by Snap25 [physical interaction: PMID 30893606]
Other statements:
- SNAP receptor activity (part of membrane fusion) [physical interaction: PMID 22810233]

Gene products: Cadps, Snap25, Stx1a, Unc13a

Model: dense core granule exocytosis (rat)